Exo1-Mlh1-Pms2 complex
Organism: Mus musculus
Source: CORUM 5.0

Subunits:
1. Exo1
2. Mlh1
3. Pms2